MNXR186524: reaction in the MetaNetX namespace

Reaction: L-alanine (MNXM1105732) + malonyl-CoA (MNXM1106093) + L-asparagine (MNXM1107821) + an aminomalonyl-[L-seryl-carrier protein] (MNXM163302) + a holo acp domain within a [polyketide synthase] (MNXM3339) + L-Albizziine (MNXM724869) + Fatty-Acids (MNXM728578) + O2 (MNXM735438) + L-serine (MNXM737787) + Hydroxymalonyl-ACP (MNXM738310) + 8 NADPH (MNXM738702) = 2 CO2 (MNXM13) + 8 NADP(+) (MNXM5) + CoA (MNXM727276) + 2 ACP (MNXM740696) + proto-zwittermicin A-L-alaninyl-[PKS] (MNXM744157) + 9 H2O (WATER)
Not balanced or not checked.
Compounds:
- L-alanine (MNXM1105732; chebi:57972), C3H7NO2, charge 0, SMILES C[C@H]([NH3+])C(=O)[O-]
- malonyl-CoA (MNXM1106093; chebi:57384), C24H33N7O19P3S, charge -5, SMILES CC(C)(COP(=O)([O-])OP(=O)([O-])OC[C@H]1O[C@@H](N2C=NC3=C2N=CN=C3N)[C@H](O)[C@@H]1OP(=O)([O-])[O-])[C@@H](O)C(=O)NCCC(=O)NCCSC(=O)CC(=O)[O-]
- L-asparagine (MNXM1107821; chebi:58048), C4H8N2O3, charge 0, SMILES NC(=O)C[C@H]([NH3+])C(=O)[O-]
- an aminomalonyl-[L-seryl-carrier protein] (MNXM163302; metacycM:Aminomalonyl-PCP), C17H28N4O11PS*2, charge -1, SMILES [*]N[C@@H](COP(=O)([O-])OCC(C)(C)[C@@H](O)C(=O)NCCC(=O)NCCSC(=O)[C@@H]([NH3+])C(=O)[O-])C([*])=O
- a holo acp domain within a [polyketide synthase] (MNXM3339; metacycM:Polyketide-ACP-Proteins), C14H25N3O8PS*2, charge -1, SMILES [*]N[C@@H](COP(=O)([O-])OCC(C)(C)[C@@H](O)C(=O)NCCC(=O)NCCS)C([*])=O
- L-Albizziine (MNXM724869; chebi:6173), C4H9N3O3, charge 0, SMILES NC(=O)NC[C@H](N)C(=O)O
- Fatty-Acids (MNXM728578; seedM:cpd27058), CHO2*, charge 0, SMILES [*]C(=O)O[H]
- O2 (MNXM735438; chebi:15379), O2, charge 0, SMILES O=O
- L-serine (MNXM737787; chebi:33384), C3H7NO3, charge 0, SMILES [NH3+][C@@H](CO)C(=O)[O-]
- Hydroxymalonyl-ACP (MNXM738310; seedM:cpd36181), C17H27N3O12PS*2, charge -1, SMILES [*][NH2+][C@@H](COP(=O)([O-])OCC(C)(C)[C@@H](O)C(=O)NCCC(=O)NCCSC(=O)[C@H](O)C(=O)[O-])C([*])=O
- NADPH (MNXM738702; chebi:57783), C21H26N7O17P3, charge -4, SMILES NC(=O)C1=CN([C@@H]2O[C@H](COP(=O)([O-])OP(=O)([O-])OC[C@H]3O[C@@H](N4C=NC5=C4N=CN=C5N)[C@H](OP(=O)([O-])[O-])[C@@H]3O)[C@@H](O)[C@H]2O)C=CC1
- CO2 (MNXM13; chebi:16526), CO2, charge 0, SMILES O=C=O
- NADP(+) (MNXM5; chebi:58349), C21H25N7O17P3, charge -3, SMILES NC(=O)C1=CC=C[N+]([C@@H]2O[C@H](COP(=O)([O-])OP(=O)([O-])OC[C@H]3O[C@@H](N4C=NC5=C4N=CN=C5N)[C@H](OP(=O)([O-])[O-])[C@@H]3O)[C@@H](O)[C@H]2O)=C1
- CoA (MNXM727276; chebi:57287), C21H32N7O16P3S, charge -4, SMILES CC(C)(COP(=O)([O-])OP(=O)([O-])OC[C@H]1O[C@@H](N2C=NC3=C2N=CN=C3N)[C@H](O)[C@@H]1OP(=O)([O-])[O-])[C@@H](O)C(=O)NCCC(=O)NCCS
- ACP (MNXM740696; seedM:cpd11493)
- proto-zwittermicin A-L-alaninyl-[PKS] (MNXM744157; seedM:cpd35589), C36H64N11O20PS*3, charge 1, SMILES [*]CC(=O)N[C@@H](CC(N)=O)C(=O)N[C@H](CO)[C@@H](O)C[C@H](O)[C@H]([NH3+])[C@H](O)[C@@H](O)C(=O)N[C@@H](CNC(N)=O)C(=O)N[C@@H](C)C(=O)SCCNC(=O)CCNC(=O)[C@H](O)C(C)(C)COP(=O)([O-])OC[C@H]([NH2+][*])C([*])=O
- H2O (WATER; mnx:WATER), H2O, charge 0, SMILES [H]O[H]

The same reaction in each source database:
- ModelSEED rxn45823: 8 NADPH + O2 + L-Alanine + L-Serine + 12 H+ + Malonyl-CoA + L-Asparagine + Albizziin + Fatty-Acids + Polyketide-ACP-Proteins + Hydroxymalonyl-ACP + Aminomalonyl-PCP = 9 H2O + 8 NADP + CoA + 2 CO2 + 2 ACP + proto-zwittermicin A-L-alaninyl-[PKS]
